# Mitochondrial ornithine transporter 2 (gene SLC25A2, UniProt Q9BXI2, HMDBP03057, locus 5q31); also called Solute carrier family 25 member 2

Organism: Homo sapiens
Type: enzyme
Location: Mitochondrion inner membrane; Multi-pass membrane protein
General function: Involved in transporter activity
Specific function: Ornithine transport across inner mitochondrial membrane, from the cytoplasm to the matrix.
Domains: Mito_carr (PF00153)

## Associated metabolites
Ornithine (PMID 12948741, 11997094, 16940241)

## Pathways
2-aminoadipic 2-oxoadipic aciduria (SMP00719); Glutaric Aciduria Type I (SMP00186); Hyperlysinemia I, Familial (SMP00527); Hyperlysinemia II or Saccharopinuria (SMP00528); Lysine degradation (map00310); Pyridoxine dependency with seizures (SMP00571); Saccharopinuria/Hyperlysinemia II (SMP00239)

## Gene Ontology
Biological process: urea cycle; mitochondrial ornithine transport
Cellular component: mitochondrial inner membrane; integral to membrane
Component: mitochondrial inner membrane; organelle inner membrane; organelle membrane; cell part; membrane
Function: transporter activity; binding
Molecular function: L-ornithine transmembrane transporter activity
Process: establishment of localization; transport; transmembrane transport

## References
PMID 15489334, PMID 11230163, PMID 12948741